DOCK8 (Homo sapiens): relations recorded in Comparative Toxicogenomics Database
Pathway Commons computed the links between genes from records about chemicals. Many just mean that two genes share a chemical or a treatment in the cited papers.

DOCK8 has its expression controlled by NOG [PMID 27188386].
DOCK8 is affected by (-)-demecolcine [PMID 23649840]; 17beta-estradiol [PMID 19167446]; 17beta-hydroxy-5alpha-androstan-3-one [PMID 29581250]; 2,2',4,4'-Tetrabromodiphenyl ether [PMID 31675489]; 2,4,6-tribromophenol [PMID 31675489]; 2,4-dibromophenyl 2,4,6-tribromophenyl ether [PMID 31675489]; 3,3',5,5'-tetrabromobisphenol A [PMID 31675489]; Aflatoxin B2 alpha [PMID 30157460]; N(alpha)-methyl-L-tryptophan [PMID 31054353]; O-methyleugenol [PMID 32234424]; Resveratrol [PMID 23557933]; Vincristine [PMID 23649840]; aflatoxin B1 [PMID 27153756, 30157460]; all-trans-retinoic acid [PMID 23830798]; arsenite(3-) [PMID 23974009]; benzo[a]pyrene [PMID 19770486, 20064835, 21569818, 30157460, 32234424]; benzo[e]pyrene [PMID 30157460]; bisphenol A [PMID 31675489, 33376534]; butanal [PMID 26079696]; calcitriol [PMID 21592394]; cisplatin [PMID 27392435, 27594783]; coumestrol [PMID 19167446]; decabromodiphenyl ether [PMID 31675489]; dorsomorphin [PMID 27188386]; doxorubicin [PMID 29803840, 30031762].
DOCK8 is affected by fenfluramine [PMID 22140631]; levonorgestrel [PMID 19074003]; mercury dibromide [PMID 26272509]; methapyrilene [PMID 30157460]; methylmercury chloride [PMID 23179753, 26272509, 28001369]; nickel atom [PMID 23195993, 24768652, 25583101]; phenylmercury acetate [PMID 26272509, 27188386]; silicon dioxide [PMID 23806026]; sodium arsenite [PMID 28595984, 29301061, 29361514, 34032870]; sulforaphane [PMID 31838189]; testosterone [PMID 21592394]; testosterone undecanoate [PMID 19074003]; trichostatin A [PMID 24935251]; valproic acid [PMID 23179753, 26272509, 27188386, 29154799].